7(1)-hydroxychlorophyllide a (cpd41195) in ModelSEED biochemistry

formula C35H33MgN4O6, charge -1; SMILES C=Cc1c(C)c2[n]3c1=CC1=[N+]4C(=Cc5c(C)c6c7[n]5[Mg-2]34[N+]3=C(C=2)[C@@H](C)[C@H](CCC(=O)[O-])C3=C7C(C(=O)OC)C6=O)C(CC)=C1CO; InChIKey QUBHNFGDWBIIIQ-WDPNQTHLSA-M

ChEBI 83357

Formed in:
- NADPH + O2 + H+ + chlorophyllide a => H2O + NADP + 7(1)-hydroxychlorophyllide a (rxn49495)
- H2O + chlorophyllide a + 2 oxidized [2Fe-2S]-[ferredoxin] <=> 2 H+ + 7(1)-hydroxychlorophyllide a + 2 reduced [2Fe-2S]-[ferredoxin] (rxn50030)
Consumed in:
- NADPH + O2 + H+ + 7(1)-hydroxychlorophyllide a => 2 H2O + NADP + chlorophyllide b (rxn49456)
- NAD + 7(1)-hydroxychlorophyllide a <=> NADH + H+ + chlorophyllide b (rxn49643)
- NADP + 7(1)-hydroxychlorophyllide a <=> NADPH + H+ + chlorophyllide b (rxn49644)